Curated chemical-gene interactions, Comparative Toxicogenomics Database
Organism: Rattus norvegicus

The compound results in decreased activity of protein:
- Casp3 (PMID 15276415)

Interactions in context:
- the compound inhibits the reaction [2,4-Dichlorophenoxyacetic Acid results in increased activity of and results in increased cleavage of CASP3 protein] (PMID 39921193)
- the compound inhibits the reaction [Acetaminophen results in increased activity of CASP3 protein] (PMID 11562448)
- the compound inhibits the reaction [CASP3 protein results in increased susceptibility to Cacodylic Acid] (PMID 15276415)
- the compound inhibits the reaction [chromium hexavalent ion results in increased activity of CASP3 protein] (PMID 19459161)
- the compound inhibits the reaction [[Copper co-treated with pyrrolidine dithiocarbamic acid] results in increased activity of CASP3 protein] (PMID 22085843)
- the compound inhibits the reaction [Doxorubicin results in increased activity of CASP3 protein] (PMID 15799720)
- the compound inhibits the reaction [perfluorooctane sulfonic acid results in increased cleavage of CASP3 protein] (PMID 37955688)
- the compound inhibits the reaction [TGFB1 protein results in increased activity of CASP3 protein] (PMID 14514686)
- the compound inhibits the reaction [triptolide results in increased cleavage of CASP3 protein] (PMID 25169008)
- [the compound results in decreased activity of CASP3 protein] inhibits the reaction [2-methylcyclopentadienyl manganese tricarbonyl results in increased cleavage of and results in increased activity of PRKCD protein] (PMID 11880503)
- the compound inhibits the reaction [[Hydrogen Peroxide co-treated with Cholesterol] results in decreased expression of and affects the localization of EPB41 protein] (PMID 20946910)
- the compound inhibits the reaction [[Hydrogen Peroxide co-treated with Cholesterol] results in increased degradation of EPB41 protein] (PMID 20946910)
- the compound inhibits the reaction [perfluorooctane sulfonic acid results in increased cleavage of GSDME protein] (PMID 37955688)
- the compound inhibits the reaction [bakuchiol results in increased cleavage of PARP1 protein] (PMID 17292878)
- the compound inhibits the reaction [Dieldrin results in increased cleavage of PARP1 protein] (PMID 15183012)
- the compound inhibits the reaction [perfluorooctane sulfonic acid results in increased cleavage of PARP1 protein] (PMID 37955688)
- the compound inhibits the reaction [1-Methyl-4-phenylpyridinium results in increased cleavage of PRKCD protein] (PMID 15033169)
- the compound inhibits the reaction [2-methylcyclopentadienyl manganese tricarbonyl results in increased cleavage of and results in increased activity of PRKCD protein] (PMID 11880503, 15681813)
- the compound inhibits the reaction [Dieldrin results in increased cleavage of and results in increased activity of PRKCD protein] (PMID 12831855)
- the compound inhibits the reaction [Lovastatin results in increased cleavage of PRKCD protein] (PMID 16367743)
- the compound inhibits the reaction [Oxidopamine results in increased cleavage of and results in increased activity of PRKCD protein] (PMID 21846476)
- the compound inhibits the reaction [Manganese Compounds results in increased cleavage of and results in increased activity of PRKD1 protein] (PMID 21856324)
- the compound inhibits the reaction [[Hydrogen Peroxide co-treated with Cholesterol] affects the localization of SLC4A1 protein] (PMID 20946910)
- the compound inhibits the reaction [Resveratrol results in decreased expression of SLC9A1 protein] (PMID 18951995)

Effects on cell and tissue processes:
- the compound inhibits the reaction [[Acetaminophen results in increased activity of CASP3 protein] which results in increased apoptotic process], in Neuroglia, Cell Line, Tumor (PMID 11562448)
- the compound inhibits the reaction [Glucose results in increased apoptotic process], in PC12 Cells (PMID 22524206)
- the compound inhibits the reaction [TGFB1 protein results in increased apoptotic process], in Hepatocytes, Cells, Cultured (PMID 14514686)
- the compound inhibits the reaction [Vitamin K 3 results in increased apoptotic process], in Cells, Cultured, Hepatocytes (PMID 16310883)
- the compound promotes the reaction [Endosulfan results in increased apoptotic process], in Dopaminergic Neurons, Cell Line (PMID 30796443)
- [the compound results in decreased activity of CASP3 protein] inhibits the reaction [Norepinephrine results in increased apoptotic process], in Myocytes, Cardiac, Cells, Cultured (PMID 15158148)
- [the compound results in decreased activity of CASP3 protein] inhibits the reaction [Norepinephrine results in increased apoptotic process], in Heart, Endothelial Cells, Cells, Cultured (PMID 14732211)
- the compound inhibits the reaction [perfluorooctane sulfonic acid results in decreased cellular metabolic process], in Lung, Epithelial Cells, Cell Line, Transformed (PMID 37955688)
- the compound inhibits the reaction [Chlorpyrifos results in increased cellular response to DNA damage stimulus], in Fetus, Mesencephalon, Dopaminergic Neurons, Cell Line, Transformed (PMID 29859868)
- the compound inhibits the reaction [Hydrogen Peroxide results in increased positive regulation of cell death], in PC12 Cells (PMID 16362428)
- the compound inhibits the reaction [[Hydrogen Peroxide co-treated with Cholesterol] results in decreased positive regulation of phospholipid scramblase activity], in Erythrocytes (PMID 20946910)
- the compound inhibits the reaction [[Hydrogen Peroxide co-treated with Cholesterol] results in decreased positive regulation of phospholipid translocation], in Erythrocytes (PMID 20946910)
- the compound inhibits the reaction [Hydrogen Peroxide results in increased positive regulation of reactive oxygen species biosynthetic process], in PC12 Cells (PMID 16362428)
- the compound inhibits the reaction [[Hydrogen Peroxide co-treated with Cholesterol] results in increased vesicle budding from membrane], in Erythrocytes (PMID 20946910)

Compound: benzoylcarbonyl-aspartyl-glutamyl-valyl-aspartyl-fluoromethyl ketone (MeSH C110772)
